Pathway: Organosulfur degradation
Organism: Ruegeria pomeroyi (strain ATCC 700808 / DSM 15171 / DSS-3) (Silicibacter pomeroyi)

Class: Organosulfur degradation

Member: Methanethiol oxidase, gene mtoX (SPOA0269), UniProt Q5LKW0, EC 1.8.3.4
  methanethiol + O2 + H2O = hydrogen sulfide + formaldehyde + H2O2 + H(+) [RHEA:11812] PMID:29064480
  Location: Periplasm
  Evidence for the pathway: experimental (PMID:29064480)
